Regulator: ERBIN (erbb2 interacting protein)
Species: Homo sapiens
Database: CollecTRI2
Regulator class: candidate transcription cofactor
Content: signed links from curated resources and from text mining of abstracts (ExTRI2); counts in brackets are statements of an increase or a decrease

Activated targets (7):
- DSG1 (desmoglein 1): ExTRI2; PMID 30655320
- PSAT1 (phosphoserine aminotransferase 1): ExTRI2; PMID 37192746
- FGFR3 (fibroblast growth factor receptor 3): ExTRI2; PMID 33100272
- ERBB2 (erb-b2 receptor tyrosine kinase 2): ExTRI2 (3 up, 1 down); PMID 23100438, 24252174, 27308480, 11279080, 19458253, 10878805
- LAT (linker for activation of T cells): ExTRI2 (3 up, 0 down); PMID 7494302, 8139009
- PAK2 (p21 (RAC1) activated kinase 2): ExTRI2; PMID 19289088
- PVALB (parvalbumin): ExTRI2; PMID 31889536

Repressed targets (16):
- FOXP3 (forkhead box P3): ExTRI2; PMID 28126831
- CHRNE (cholinergic receptor nicotinic epsilon subunit): ExTRI2; PMID 20463225
- AKT1 (AKT serine/threonine kinase 1): ExTRI2 (0 up, 3 down); PMID 23711387
- NRG1 (neuregulin 1): ExTRI2 (1 up, 1 down); PMID 23100438, 31105863
- CACNA1D (calcium voltage-gated channel subunit alpha1 D): ExTRI2; PMID 17287512
- EGFR (epidermal growth factor receptor): ExTRI2 (1 up, 1 down); PMID 25521828
- PTGS2 (prostaglandin-endoperoxide synthase 2): ExTRI2 (0 up, 2 down); PMID 18820298
- ZHX2 (zinc fingers and homeoboxes 2): ExTRI2 (1 up, 2 down); PMID 16301319, 26056141
- STAT3 (signal transducer and activator of transcription 3): ExTRI2 (0 up, 3 down); PMID 23774064
- DCTN6 (dynactin subunit 6): ExTRI2; PMID 26025650
- EPHB1 (EPH receptor B1): ExTRI2 (1 up, 2 down); PMID 22564389, 12379659
- CDH1 (cadherin 1): ExTRI2; PMID 22116522
- MAPK1 (mitogen-activated protein kinase 1): ExTRI2 (0 up, 4 down); PMID 24711380, 23524970, 16301319, 15659388
- ERN1 (endoplasmic reticulum to nucleus signaling 1): ExTRI2; PMID 36171629
- SKP2 (S-phase kinase associated protein 2): ExTRI2; PMID 26025650
- NOD2 (nucleotide binding oligomerization domain containing 2): ExTRI2 (1 up, 1 down); PMID 16714539, 16203728

Targets with no sign in the literature, given a positive sign by the database's default rules (6):
- CD79A (CD79a molecule): ExTRI2; PMID 33707428
- CXCL8 (C-X-C motif chemokine ligand 8): ExTRI2; PMID 29416593
- DST (dystonin): ExTRI2; PMID 11375975
- EMD (emerin): ExTRI2; PMID 29912636
- IL6 (interleukin 6): ExTRI2; PMID 29416593
- SPP1 (secreted phosphoprotein 1): ExTRI2; PMID 29416593
